Kinetic measurements of one enzymatic reaction
Aromatoleum aromaticum: phenylacetaldehyde dehydrogenase (EC 1.2.1.39), ebA4954 (Q5P171). Source: Simultaneous involvement of a tungsten-containing aldehyde:ferredoxin oxidoreductase and a phenylacetaldehyde dehydrogenase in anaerobic phenylalanine metabolism (PMID 24214948).
  forward direction; rate law Michaelis-Menten; recombinant; 28 °C; kcat 63 s^-1, Vmax 0.001267 katal g^-1, concentration(NADPH) 0.001 M, concentration(Phenylacetaldehyde) 0 to 2e-05 M, Km(Phenylacetaldehyde) 2.5e-05 M, kcat/Km(Phenylacetaldehyde) 2.5e+06 M^-1 s^-1
  forward direction; rate law Hill Cooperativity; recombinant; 28 °C; Vmax 0.0006 katal g^-1, concentration(Phenylacetaldehyde) 0 to 2e-05 M, concentration(NADP+) 0.001 M, kcat/S_half(Phenylacetaldehyde) 4e+06 M^-1 s^-1, S_half(Phenylacetaldehyde) 7.5e-06 M, kcat 30 s^-1, Hill coefficient(Phenylacetaldehyde) 2.2
  forward direction; rate law Hill Cooperativity with substrate inhibition; recombinant; 28 °C; kcat/S_half(Phenylacetaldehyde) 4.5e+06 M^-1 s^-1, Vmax 0.00075 katal g^-1, concentration(NADP+) 0.001 M, kcat 38 s^-1, concentration(Phenylacetaldehyde) 0 to 0.0002 M, Hill coefficient(Phenylacetaldehyde) 2.3, Ki(Phenylacetaldehyde) 6.7e-05 M, S_half(Phenylacetaldehyde) 8.5e-06 M
  forward direction; rate law Michaelis-Menten; recombinant; 28 °C; Km(NADP+) 4.2e-05 M, kcat/Km(NADP+) 4e+05 M^-1 s^-1, concentration(Phenylacetaldehyde) 2.5e-05 M, kcat 17.6 s^-1
Escherichia coli: aminobutyraldehyde dehydrogenase (EC 1.2.1.19), patD (P77674). Source: Crystal structure and kinetics identify Escherichia coli YdcW gene product as a medium-chain aldehyde dehydrogenase (PMID 15381418).
  forward direction; recombinant; pH 7.7, 22 °C; Km(Phenylacetaldehyde) 0.051 ± 0.014 M, concentration(Phenylacetaldehyde) 0 to 0.1 M, Vmax 0.05 ± 0.006667 s^-1, Vmax/Km(Phenylacetaldehyde) 1 M^-1 s^-1, concentration(NADP+) 0.0005 M, concentration(unknown compound) 5e-07 to 1e-06 M
  forward direction; recombinant; pH 7.7, 22 °C; concentration(Phenylacetaldehyde) 0.009 M, concentration(NADP+) 0 to 0.001 M, concentration(unknown compound) 5e-07 to 1e-06 M, Vmax 0.01583 ± 0.0008333 s^-1, Km(NADP+) 0.00061 ± 5e-05 M

Reaction: H2O + NADP+ + Phenylacetaldehyde <-> H+ + NADPH + Phenylacetic acid (SABIO-RK)
Pathways: Metabolic pathways; Microbial metabolism in diverse environments; Phenylalanine metabolism
KEGG Reaction: R02537
MetaNetX Reaction: MNXR152944